Organism: Homo sapiens
Source: CollecTRI
Content: signed transcription factor to target gene interactions collected from curated and text-mined resources

Targets with no sign in the literature, counted as activated by default (2):
- CDKN2A (cyclin dependent kinase inhibitor 2A): HTRI; PMID 19340300
- NCOR1 (nuclear receptor corepressor 1): ExTRI; PMID 15561719

Transcription factor: THAP7 (THAP domain containing 7)
